Text mining of the figure suggests these Homo sapiens genes: G6PD, HPD, HDAC10, MGAT3, CDH1
Text mining of the figure suggests these Mus musculus genes: Hpd, Hdac10, Mgat3, Cdh1

Caption: Regulation of G6PD by other pathways and their effects on tumors. Elliptical shape represents a protein. Circle shape represents post-translational modification. (a) Inactive G6PD will inhibit EMT through regulation of the JNK and Akt pathways. (b) Knockdown of G6PD promotes glucose-limitation-induced cell death in SLC7A11-overexpressing cells. (c) HPD promotes the expression of G6PD through the AMPK/HDAC10 pathway, thus enhancing cell proliferation. (d) G6PD exists in the exosome and mediates tumor development.
Paper: The Multiple Roles of Glucose-6-Phosphate Dehydrogenase in Tumorigenesis and Cancer Chemoresistance. Jiaqi Song, et al. Life (Basel). 2022 Feb;12(2):271. PMC8875868, F6
Pathway figure: Multiple Roles of Glucose-6-Phosphate Dehydrogenase in Tumorigenesis and Cancer Chemoresistance
